Pathway figure: PKCE regulation in neuroprotection against ASPD
Paper: Apolipoprotein E3 (ApoE3) but Not ApoE4 Protects against Synaptic Loss through Increased Expression of Protein Kinase Cϵ. Abhik Sen, et al. J Biol Chem. 2012 May 4;287(19):15947-15958. PMC3346146, F10
Text mining of the figure suggests these Homo sapiens genes: PRKCH, PRKCE, PRKCD, PRKCB, PRKCI, GSK3B, PRKCQ, PRKD3, PRKCZ, PRKCA, PRKCG

Caption: PKCϵ regulation in neuroprotection against ASPD. ASPD reduces PKCϵ expression in rat hippocampal neurons and causes synaptic loss. ASPD also dephosphorylates and activates GSK-3β, which is responsible for hyperphosphorylation of Tau protein, forming neurofibrillary tangles. PKCϵ activators, such as DCPLA-ME, restore PKCϵ expression and prevent Aβ-induced synaptic loss. Endogenous PKC activators, such as arachidonic acid or Ca2+ from neuronal signaling, would have a similar effect. ApoE3 + cholesterol also protects against Aβ induced neurotoxicity. LRP-1 antibody and PKCϵ-specific inhibitors block the apoE3-mediated protection against ASPD. ApoE3 bound to cholesterol acts through the PKCϵ signaling pathway via LRP-1 to induce neuroprotection and synaptogenesis.
